Metabolic pathways active in proliferating cells are directly controlled by signaling pathways involving known oncogenes and tumor suppressor genes
Understanding the Warburg Effect: The Metabolic Requirements of Cell Proliferation. Matthew G. Vander Heiden, et al. Science. ;324(5930):1029-1033. PMC2849637, Fig. 3

Metabolic pathways active in proliferating cells are directly controlled by signaling pathways involving known oncogenes and tumor suppressor genes. This schematic shows our current understanding of how glycolysis, oxidative phosphorylation, the pentose phosphate pathway, and glutamine metabolism are interconnected in proliferating cells. This metabolic wiring allows for both NADPH production and acetyl-CoA flux to the cytosol for lipid synthesis. Key steps in these metabolic pathways can be influenced by signaling pathways known to be important for cell proliferation. Activation of growth factor receptors leads to both tyrosine kinase signaling and PI3K activation. Via AKT, PI3K activation stimulates glucose uptake and flux through the early part of glycolysis. Tyrosine kinase signaling negatively regulates flux through the late steps of glycolysis, making glycolytic intermediates available for macromolecular synthesis as well as supporting NADPH production. Myc drives glutamine metabolism, which also supports NADPH production. LKB1/AMPK signaling and p53 decrease metabolic flux through glycolysis in response to cell stress. Decreased glycolytic flux in response to LKB/AMPK or p53 may be an adaptive response to shut off proliferative metabolism during periods of low energy availability or oxidative stress. Tumor suppressors are shown in red, and oncogenes are in green. Key metabolic pathways are labeled in purple with white boxes, and the enzymes controlling critical steps in these pathways are shown in blue. Some of these enzymes are candidates as novel therapeutic targets in cancer. Malic enzyme refers to NADP+-specific malate dehydrogenase [systematic name (S)-malate:NADP+ oxidoreductase (oxaloacetate-decarboxylating)].
